# Bik (BCL2-interacting killer)

Organism: Mus musculus
Source: PhosphoSitePlus regulatory sites

Modified sites with a known effect (2):
- K33 ubiquitylation: ASETPSMkEPVRDVD | domain bcl-2I13 | function: protein degradation | PMID 22388352
- T116 phosphorylation: IWSWRVLtPGAWVSP | domain bcl-2I13 | function: ubiquitination | PMID 22388352

Protein type: Apoptosis; Membrane protein, integral; Mitochondrial
UniProt: O70337
